RHEA:10648: 2-hydroxycyclohexan-1-one + NADPH + O2 + H(+) = 6-hydroxyhexan-6-olide + NADP(+) + H2O

Left side:
- 2-hydroxycyclohexan-1-one: CHEBI:17878; formula C6H10O2, charge 0; SMILES O=C1CCCCC1O
- NADPH [NADPH(4−)]: CHEBI:57783; formula C21H26N7O17P3, charge -4; SMILES NC(=O)C1=CN([C@@H]2O[C@H](COP(=O)([O-])OP(=O)([O-])OC[C@H]3O[C@@H](n4cnc5c(N)ncnc54)[C@H](OP(=O)([O-])[O-])[C@@H]3O)[C@@H](O)[C@H]2O)C=CC1
- O2 [dioxygen]: CHEBI:15379; formula O2, charge 0; SMILES O=O
- H(+) [hydron]: CHEBI:15378; formula H, charge 1; SMILES [H+]
Right side:
- 6-hydroxyhexan-6-olide [6-hydroxyhexano-6-lactone]: CHEBI:17075; formula C6H10O3, charge 0; SMILES O=C1CCCCC(O)O1
- NADP(+) [NADP(3−)]: CHEBI:58349; formula C21H25N7O17P3, charge -3; SMILES NC(=O)c1ccc[n+]([C@@H]2O[C@H](COP(=O)([O-])OP(=O)([O-])OC[C@H]3O[C@@H](n4cnc5c(N)ncnc54)[C@H](OP(=O)([O-])[O-])[C@@H]3O)[C@@H](O)[C@H]2O)c1
- H2O [water]: CHEBI:15377; formula H2O, charge 0; SMILES O
Reaction SMILES (left to right): O=C1CCCCC1O.NC(=O)C1=CN([C@@H]2O[C@H](COP(=O)([O-])OP(=O)([O-])OC[C@H]3O[C@@H](N4C=NC5=C4N=CN=C5N)[C@H](OP(=O)([O-])[O-])[C@@H]3O)[C@@H](O)[C@H]2O)C=CC1.O=O.[H+]>>O=C1CCCCC(O)O1.NC(=O)C1=CC=C[N+]([C@@H]2O[C@H](COP(=O)([O-])OP(=O)([O-])OC[C@H]3O[C@@H](N4C=NC5=C4N=CN=C5N)[C@H](OP(=O)([O-])[O-])[C@@H]3O)[C@@H](O)[C@H]2O)=C1.[H]O[H]
Status: approved, chemically balanced.
Cross-references: MetaCyc 1.14.13.66-RXN; KEGG R03281
Comment: RHEA:10648 part of RHEA:33283

Literature: PMID:856571
